# ssc-miR-148a-3p

Organism: Sus scrofa
Source: miRTarBase
Content: experimentally tested microRNA to target interactions; genes are those of the organism named

Repressed targets with strong evidence (1):
- DOCK6 (dedicator of cytokinesis 6): Luciferase reporter assay, qRT-PCR, RNA-seq (site TGTGTGCACTGA); PMID 38539881
